Cyclic GMP-AMP (cpd31249) in ModelSEED biochemistry

formula C20H22N10O13P2, charge -2, mass 674.1; SMILES Nc1nc2c(ncn2[C@@H]2O[C@@H]3COP(=O)([O-])O[C@H]4[C@@H](O)[C@H](n5cnc6c(N)ncnc65)O[C@@H]4COP(=O)([O-])O[C@@H]2[C@@H]3O)c(=O)[nH]1; InChIKey XRILCFTWUCUKJR-INFSMZHSSA-L

Synonyms: 2',3'-cGAMP; 2',3'-cyclic GMP-AMP; 2'-3'-cyclic GMP-AMP(2-); 3',5'-cyclic GMP-AMP; Cyclic Gp(2'-5')Ap(3'-5'); c-GMP-AMP; c-GMP-AMP (ambiguous); cGAMP(2'-5')

KEGG C20640; MetaCyc CPD-15224; ChEBI 143093

Formed in:
- ATP + GTP <=> 2 PPi + Cyclic GMP-AMP (rxn40256, EC 2.7.7.86)
- pppGp(2'-5')A <=> PPi + Cyclic GMP-AMP (rxn45277)
- pppGp(2'-5')A <=> PPi + Cyclic GMP-AMP (rxn49580)
- AICAR [inside] + Cyclic GMP-AMP [outside] <=> AICAR [outside] + Cyclic GMP-AMP [inside] (rxn54878)
- Cyclic GMP-AMP [outside] <=> Cyclic GMP-AMP [inside] (rxn56073)
Consumed in:
- 2 H2O + Cyclic GMP-AMP => AMP + 2 H+ + GMP (rxn54555)
- H2O + Cyclic GMP-AMP <=> H+ + Gp(2'-5')Ap(3') (rxn54666)